superpathway of ammonia assimilation (plants)

Organisms with evidence: Arabidopsis thaliana col, Lupinus angustifolius, Oryza sativa, Pisum sativum, Vitis vinifera, Zea mays
Source: MetaCyc
The source copy stores no step order; order and directions below are inferred from shared metabolites.

Reactions in order:
1. L-glutamine + 2-oxoglutarate + NADH + H+ => 2 L-glutamate + NAD+ (EC 1.4.1.14; GLUTAMATE-SYNTHASE-NADH-RXN)
   enzyme: glutamate synthase [Saccharomyces cerevisiae], encoded by GLT1 (YDL171C)
   enzyme: glutamate synthase (NADH-dependent), gene not recorded; cofactors: a flavin; inhibited by L-aspartate (competitive), L-asparagine (competitive), oxaloacetate (competitive), L-glutamate (competitive), NAD+ (competitive)
2. ammonium + L-glutamate + ATP => H+ + L-glutamine + ADP + phosphate (EC 6.3.1.2; GLUTAMINESYN-RXN)
   enzyme: glutamine synthetase [Saccharomyces cerevisiae], encoded by GLN1 (YPR035W)
   enzyme: glutamine synthetase [Ruminococcus albus], encoded by gluN (Q4ZH57); cofactors: Mg2+
   enzyme: glutamine synthetase [Arabidopsis thaliana], encoded by GLN1;4 (At5g16570), GLN1;1, GLN1;2, GLN1;3
   enzyme: glutamine synthetase [Escherichia coli], encoded by glnA (b3870); cofactors: Mn2+; inhibited by D,L-cyclohexanephosphinothricin (competitive), L-histidine, L-phosphinothricin (competitive), L-serine, glycine, L-alanine (competitive), 2-amino-3-(phosphomethylphosphinyl)propanoate, D-glucosamine 6-phosphate, D,L- γ-hydroxyphosphinothricin (competitive), CTP, AMP, γ-methylphosphinothricin (competitive), L-methionine-D,L-sulphoximine (competitive), L-tryptophan, carbamoyl phosphate, D,L-α-methylphosphinothricin (competitive)
   enzyme: glutamine synthetase, gene not recorded
   enzyme: glutamine synthetase [Arabidopsis thaliana], encoded by GLN2 (At5g35630); located in chloroplast, mitochondrion
   enzyme: glutamine synthetase [Neurospora crassa], encoded by gln-1 (B11H7.090)
   enzyme: L-glutamine synthetase [Synechococcus elongatus], encoded by glnT (Q31KU3)
   enzyme: glutamine synthetase [Homo sapiens], encoded by GLUL (P15104); cofactors: Mg2+
   enzyme: cytosolic glutamine synthetase, gene not recorded
   enzyme: glutamine synthetase [Synechococcus elongatus], encoded by glnN (Q31RW8), glnA (O50210)
   enzyme: glutamine synthetase [Solanum lycopersicum], encoded by GS1
   enzyme: glutamine synthetase [Escherichia coli], encoded by glnA
3. 2-oxoglutarate + L-glutamine + 2 reduced ferredoxin [iron-sulfur] cluster + 2 H+ => 2 L-glutamate + 2 oxidized ferredoxin [iron-sulfur] cluster (EC 1.4.7.1; GLUTAMATE-SYNTHASE-FERREDOXIN-RXN)
   enzyme: glutamate synthase, gene not recorded (protein glutamate synthase (ferredoxin-dependent))
   enzyme: glutamate synthase (ferredoxin) [Synechococcus elongatus], encoded by glsF (Q31PU9)
   enzyme: glutamate synthase [Arabidopsis thaliana], encoded by GLU1

Genes (16): GLT1, GLN1, gluN, GLN1;4, glnA, GLN2, gln-1, glnT, GLUL, glnN, GLN1;1, GLN1;2, GLN1;3, GS1, glsF, GLU1

Identifier: PWY-3282
Synonyms: GS/GOGAT pathway
Pathway class: Ammonia Assimilation
Sub-pathways: ammonia assimilation cycle II; ammonia assimilation cycle I
Expected taxonomic range: Viridiplantae
References: PMID 11912240

Summary:
The primary nitrogen assimilation routes in photosynthetic eukaryotes and prokaryotes are nitrogen fixation, nitrate assimilation, and ammonia assimilation. Ammonia is liberated by photorespiration, protein and amino acid metabolism, and the breakdown of nitrogen transport compounds. The rate of ammonia generation during photorespiration is about 10 times the rate of nitrate assimilation.

The ammonia released from photorespiration is immediately re-assimilated via the ammonia assimilation cycle. The net result of this cycle is the conversion of one molecule of ammonia to one molecule of glutamate at the expense of one ATP molecule.

The pathway includes two steps catalyzed by glutamine synthetase (GS) and glutamate synthase (also known as glutamine oxoglutarate aminotansferase or GOGAT), and thus is often referred to as the GS/GOGAT pathway. Two types of GOGAT are known in photosynthetic organisms - NADH-dependent, and ferredoxin-dependent. NADH-GOGAT is found in the nucleus of vascular plants, fungi, and diatoms. The ferredoxin-dependent enzyme is only found in Cyanobacteria and photosynthetic eukaryotes. Plants possess both enzymes.

An NADPH-dependent version of GOGAT is found in non-photosynthetic bacteria and archaea (see ammonia assimilation cycle III).
